UDP-glycosyltransferase
KEGG ortholog K24103
Symbol: UGT3A
EC: 2.4.1.-

[Functional classification]
KEGG Orthology (KO) > Not Included in Pathway or Brite > Unclassified: metabolism > Enzymes with EC numbers

[Genes in model organisms]
Homo sapiens (human): UGT3A1, UGT3A2
Mus musculus (house mouse): Ugt3a2, Ugt3a1
Rattus norvegicus (rat): Ugt3a1

[Cross-references]
GO: 0008194
CAZy: GT1

[References]
Meech R et al. Identification of residues that confer sugar selectivity to UDP-glycosyltransferase 3A (UGT3A) enzymes. J Biol Chem 287:24122-30 (2012) doi:10.1074/jbc.M112.343608
